RHEA:42324: coenzyme F420 oxidoreductase (ferredoxin)

Enzyme classification: EC 1.5.7.2, coenzyme F420 oxidoreductase (ferredoxin)
Equation: reduced coenzyme F420-(gamma-L-Glu)(n) + 2 oxidized [2Fe-2S]-[ferredoxin] = oxidized coenzyme F420-(gamma-L-Glu)(n) + 2 reduced [2Fe-2S]-[ferredoxin] + 3 H(+)
Left side:
- reduced coenzyme F420-(gamma-L-Glu)(n): POLYMER:14378; formula C19H22N3O12P(C5H6NO3)n, charge (-2)(-1)n; polymer of CHEBI:139511
- 2 x oxidized [2Fe-2S]-[ferredoxin]: GENERIC:10000; reactive part [2Fe-2S](2+) (CHEBI:33737)
Right side:
- oxidized coenzyme F420-(gamma-L-Glu)(n): POLYMER:12939; formula C19H19N3O12P(C5H6NO3)n, charge (-3)(-1)n; polymer of CHEBI:133980
- 2 x reduced [2Fe-2S]-[ferredoxin]: GENERIC:10001; reactive part [2Fe-2S](1+) (CHEBI:33738)
- 3 x H(+) [hydron]: CHEBI:15378; formula H, charge 1; SMILES [H+]
Status: approved, chemically balanced.
Cross-references: KEGG R10603; MetaCyc RXN-15038

Enzymes curated in Swiss-Prot (1 proteins, 1 organisms):
- Methanosarcina mazei (strain ATCC BAA-159 / DSM 3647 / Goe1 / Go1 / JCM 11833 / OCM 88) (Methanosarcina frisia): fpoF, F(420)H(2) dehydrogenase subunit F (Q8PZ67; experimental; PMID:21306561)

Literature: PMID:21306561
